Staphyloxanthin biosynthesis: steps and enzymes across species

Class: Carotenoid biosynthesis. Curated in 12 organisms.

Sub-pathway: staphyloxanthin from farnesyl diphosphate
Members:
- 4,4'-diaponeurosporen-aldehyde dehydrogenase (EC 1.2.1.-), 1 protein: 4,4'-diaponeurosporenal + NAD(+) + H2O = 4,4'-diaponeurosporenoate + NADH + 2 H(+)
Step 1 of 5:
- 4,4'-diapophytoene synthase (EC 2.5.1.96), 11 proteins: 2 (2E,6E)-farnesyl diphosphate = 15-cis-4,4'-diapophytoene + 2 diphosphate
Step 2 of 5:
- 4,4'-diapophytoene desaturase (4,4'-diaponeurosporene-forming) (EC 1.3.8.-), 11 proteins: 15-cis-4,4'-diapophytoene + 3 FAD + 3 H(+) = all-trans-4,4'-diaponeurosporene + 3 FADH2
Step 3 of 5:
- 4,4'-diaponeurosporene oxygenase (EC 1.14.99.-), 11 proteins: all-trans-4,4'-diaponeurosporene + 2 AH2 + 2 O2 = 4,4'-diaponeurosporenal + 2 A + 3 H2O
Step 4 of 5:
- 4,4'-diaponeurosporenoate glycosyltransferase (EC 2.4.1.-), 11 proteins
Step 5 of 5:
- Glycosyl-4,4'-diaponeurosporenoate acyltransferase (EC 2.3.1.-), 11 proteins
